Schematic summary of Osx’s mission in the complex communications among different bone cells and its potential role in bone micro-environment
Recent Advances of Osterix Transcription Factor in Osteoblast Differentiation and Bone Formation. Qian Liu, et al. Front Cell Dev Biol. 2020;8:601224. PMC7769847, F2

The schematic summary of Osx’s mission in the complex communications among different bone cells and its potential role in bone micro-environment. Osx affects the differentiation, maturation and function by regulating the different target genes, which were presented in the blue box. Osx directly controls the expression of integrin β3, which plays a mediating role in osteocyte-bone matrix interaction. The most abundant gap junction protein Connexin43 (Cx43) was significantly regulated by Osx positively. Osx decreases osteoblast activity by stimulating the expression of sclerostin (Sost) and Wnt signaling pathway inhibitor Dickkopf-related protein 1 (Dkk1). Both of them are predominantly expressed in osteocytes. And Sost also functions as a secreted osteoclast-derived BMP antagonist to promotes osteoclast differentiation. In addition, Osx represses adipogenesis by negatively regulating PPARy expression and transcriptional activity, and adipocytes suppress osteoblasts and promote bone resorption by the recruitment of osteoclasts.

Text mining of the figure suggests these Homo sapiens genes: MMP13, AIP, NFATC1, MMP9, SOST, DMP1, PHEX, COL1A1
Text mining of the figure suggests these Mus musculus genes: Mmp13, alp, Aip, Nfatc1, Mmp9, Sost, Dmp1, Phex, Col1a1, Dkk1
